# WIPI1 (WD repeat domain, phosphoinositide interacting 1)

Organism: Homo sapiens
Source: CollecTRI2
Regulator class: candidate transcription cofactor
Content: signed links from curated resources and from text mining of abstracts (ExTRI2); counts in brackets are statements of an increase or a decrease

Activated targets (2):
- MMP9 (matrix metallopeptidase 9): ExTRI2; PMID 23051912
- ATG2B (autophagy related 2B): ExTRI2; PMID 31721365

Repressed targets (3):
- CDKN1A (cyclin dependent kinase inhibitor 1A): ExTRI2; PMID 33636294
- MYC (MYC proto-oncogene, bHLH transcription factor): ExTRI2; PMID 34689010
- NUP62 (nucleoporin 62): ExTRI2; PMID 24098492

Targets with no sign in the literature, given a positive sign by the database's default rules (4):
- CCND1 (cyclin D1): ExTRI2; PMID 33636294
- CDK4 (cyclin dependent kinase 4): ExTRI2; PMID 33636294
- MAP1LC3A (microtubule associated protein 1 light chain 3 alpha): ExTRI2; PMID 22082875
- RPS6KB1 (ribosomal protein S6 kinase B1): ExTRI2; PMID 29164996
